MNXR106037: Resistance-Nodulation-Cell Division (RND)

Reaction: hydrogencarbonate [side 1] + glycocholate [side 2] + glutathione [side 1] = hydrogencarbonate [side 2] + glycocholate [side 1] + glutathione [side 2]
Mass and charge balanced. Transport between compartments.
Compounds:
- hydrogencarbonate (MNXM1094693; chebi:17544), CHO3, charge -1, SMILES [H]OC(=O)[O-]
- glycocholate (MNXM1371202; chebi:29746), C26H42NO6, charge -1, SMILES C[C@H](CCC(=O)NCC(=O)[O-])[C@H]1CC[C@H]2[C@@H]3[C@H](O)C[C@@H]4C[C@H](O)CC[C@]4(C)[C@H]3C[C@H](O)[C@]12C
- glutathione (MNXM490899; chebi:57925), C10H16N3O6S, charge -1, SMILES [NH3+][C@@H](CCC(=O)N[C@@H](CS)C(=O)NCC(=O)[O-])C(=O)[O-]
EC numbers: 2.A.60.1.14

The same reaction in each source database:
- BiGG r2140 (Resistance-Nodulation-Cell Division (RND)): Reduced glutathione [extracellular] + Bicarbonate [extracellular] + Glycocholate [cytosol] = Reduced glutathione [cytosol] + Bicarbonate [cytosol] + Glycocholate [extracellular]
- VMH r2140: Bicarbonate [cytosol] + Reduced glutathione [cytosol] + glycocholate [extracellular] => Bicarbonate [extracellular] + Reduced glutathione [extracellular] + glycocholate [cytosol]
